Bupropion
Mus musculus, Comparative Toxicogenomics Database, MeSH D016642

Bupropion results in decreased activity of protein:
- Cat (PMID 16085363)

Interactions in context:
- [ABCB6 gene mutant form results in decreased expression of CYP2B10 mRNA] inhibits the reaction [CYP2B10 protein results in increased metabolism of Bupropion] (PMID 25623066)
- [ABCB6 gene mutant form results in decreased expression of CYP2B10 protein] inhibits the reaction [CYP2B10 protein results in increased metabolism of Bupropion] (PMID 25623066)
- ABCB6 gene mutant form results in decreased metabolism of Bupropion (PMID 25623066)
- CYP2B10 protein results in increased metabolism of Bupropion (PMID 25623066)
- DBH protein results in increased susceptibility to Bupropion (PMID 15148402)

Effects on cell and tissue processes:
- Bupropion inhibits the reaction [[9-cis-retinal results in increased cellular response to high light intensity] which results in increased cell death], in Photoreceptor Cells, Cell Line (PMID 24519941)
